EC 6.3.5.3: phosphoribosylformylglycinamidine synthase (BRENDA) (part 1 of 2)
Reaction: ATP + N2-formyl-N1-(5-phospho-D-ribosyl)glycinamide + L-glutamine + H2O = ADP + phosphate + 2-(formamido)-N1-(5-phospho-D-ribosyl)acetamidine + L-glutamate
Class: Ligases > Forming carbon-nitrogen bonds > Carbon-nitrogen ligases with glutamine as amido-N-donor
Synonyms: 2-Formamido-N-ribosylacetamide 5'-phosphate:L-glutamine amido-ligase (adenosine diphosphate), 5'-phosphoribosylformyl glycinamidine synthetase, FGAM, FGAM synthase, FGAM synthetase, FGAM-synthetase, FGAMS, FGAR amidotransferase, FGAR-AT, FGARAT, formylglycinamide ribonucleotide amidotransferase, formylglycinamide ribonucleotide amidotransferase complex, Formylglycinamide ribonucloetide amidotransferase, Formylglycinamide ribotide amidotransferase, Formylglycinamide ribotide synthetase, formylglycinamide synthetase, mPurL, ORF75c, phosphoribosylformylglycinamidine synthase II, Phosphoribosylformylglycinamidine synthetase, Phosphoribosylformylglycineamidine synthetase, Pur4, PurL, smPurL, StPurL, Synthetase, phosphoribosylformylglycinamide, TmPurL
BRENDA pathways: purine metabolism
KEGG pathways: Biosynthesis of secondary metabolites; Purine metabolism
MetaCyc pathways: 5-aminoimidazole ribonucleotide biosynthesis I; 5-aminoimidazole ribonucleotide biosynthesis II; superpathway of 5-aminoimidazole ribonucleotide biosynthesis

Protein:
- Bacillus subtilis, Escherichia coli, Gallus gallus, Homo sapiens, Rattus norvegicus, Salmonella enterica subsp. enterica serovar Typhimurium, Mus musculus, Pigeon, Ogataea methanolica, Arabidopsis thaliana [Ebbole 1987, Caperelli 1992, Schendel 1986, Elliott 1984, Buchanan 1982, Buchanan 1978, Buchanan 1973, Chu 1972a, Chu 1972b, Schendel 1989, Saxild 2000, Dutova 2000, Hoskins 2004, Anand 2004a, Anand 2004b, Berthome 2008, Mangold 2018]
- thermophilic archaeon; Methanothermobacter thermautotrophicus [Batra 2002]
- ade3 (O14228); Schizosaccharomyces pombe, Schizosaccharomyces pombe 972 [Calvo 2021]
- GAMMAHV.ORF75c (O41976) (virion tegument protein ORF75c); Murine gammaherpesvirus-68 [Ling 2008]
- PFAS (O15067); Homo sapiens [Mangold 2018]
- purL (P74881); Salmonella enterica subsp. enterica serovar Typhimurium [Tanwar 2013, Tanwar 2015]
- purL (Q9X0X3); Thermotoga maritima [Morar 2006, Ambing 2006]
- purL (Q9X0X3) (isoform PurL); Thermotoga maritima [Morar 2008]
- purS (F9VNF4) (subunit PurS); Sulfurisphaera tokodaii, Sulfurisphaera tokodaii DSM 16993 [Watanabe 2016]
- purS (Q58988) (subunit PurS); Methanocaldococcus jannaschii, Methanocaldococcus jannaschii DSM 2661 [Watanabe 2016]
- purS (Q5SI58) (subunit PurS); Thermus thermophilus, Thermus thermophilus DSM 579 [Watanabe 2016]
- purS (Q9X0X1); Thermotoga maritima [Mathews 2006]

Reaction and mechanism:
- ATP + N2-formyl-N1-(5-phospho-D-ribosyl)glycinamide + L-glutamine + H2O = ADP + phosphate + 2-(formamido)-N1-(5-phospho-D-ribosyl)acetamidine + L-glutamate (Gln adds first to the enzyme with ATP and 5'-phosphoribosylformylglycinamide adding randomly subsequently); Gallus gallus [Buchanan 1978]
- ATP + N2-formyl-N1-(5-phospho-D-ribosyl)glycinamide + L-glutamine + H2O = ADP + phosphate + 2-(formamido)-N1-(5-phospho-D-ribosyl)acetamidine + L-glutamate (Gln binds to the free enzyme and Glu is released before the addition of ATP. ADP is released, and phosphoribosyl-formylglycinamide then binds. The liberation of phosphate is rapid, and 5'-phosphoribosylformylglycinamidine is the last product released); Mus musculus [Chu 1972a]
- ATP + N2-formyl-N1-(5-phospho-D-ribosyl)glycinamide + L-glutamine + H2O = ADP + phosphate + 2-(formamido)-N1-(5-phospho-D-ribosyl)acetamidine + L-glutamate (ping-pong mechanism); Mus musculus [Buchanan 1973, Chu 1972a, Chu 1972b]
- ATP + N2-formyl-N1-(5-phospho-D-ribosyl)glycinamide + L-glutamine + H2O = ADP + phosphate + 2-(formamido)-N1-(5-phospho-D-ribosyl)acetamidine + L-glutamate (substrates add sequentially to form a quarternary complex. Gln adds first with ATP and 5'-phosphoribosylformylglycinamide adding subsequently); Gallus gallus [Buchanan 1982]

Natural substrates and products:
- fourth step in purine biosynthesis; Bacillus subtilis [Saxild 2000]
- purine biosynthesis; Ogataea methanolica [Dutova 2000]
- 5'-phosphoribosylformylglycinamide + L-glutamine + ATP <=> phosphoribosylformylglycinamidine + L-glutamate + ADP + phosphate (fourth step in the de novo purine biosynthetic pathway); Methanothermobacter thermautotrophicus [Batra 2002]
- ATP + 5'-phosphoribosylformylglycinamide + L-Gln -> ?; Gallus gallus [Buchanan 1973]
- ATP + 5'-phosphoribosylformylglycinamide + L-Gln -> ? (enzyme of de novo purine nucleotide synthesis); Bacillus subtilis [Ebbole 1987]
- ATP + N2-formyl-N1-(5-phospho-D-ribosyl)glycinamide + L-glutamine + H2O -> ADP + phosphate + 2-(formamido)-N1-(5-phospho-D-ribosyl)acetamidine + L-glutamate; Salmonella enterica subsp. enterica serovar Typhimurium [Tanwar 2013]
- ATP + N2-formyl-N1-(5-phospho-D-ribosyl)glycinamide + L-glutamine + H2O -> ADP + phosphate + 2-(formamido)-N1-(5-phospho-D-ribosyl)acetamidine + L-glutamate (fourth step of the purine biosynthetic pathway); Thermotoga maritima [Ambing 2006]
- formylglycinamide ribonucleotide + ATP + L-glutamine + H2O -> formylglycinamidine ribonucleotide + ADP + phosphate + L-glutamate (fourth step of purine biosynthetic pathway); Salmonella enterica subsp. enterica serovar Typhimurium [Anand 2004a]

Substrates and products:
- glutamyl derivatives, e.g. gamma-glutamylhydroxamate, gamma-glutamyl hydrazine, gamma-glutamyl esters, and gamma-glutamyl thioesters are hydrolyzed with strict dependence on Mg2+, ATP, and 5'-phosphoribosylformylglycinamide; Gallus gallus [Buchanan 1978]
- virion tegument protein ORF75c is essential for production of infectious virus.ORF75c induces the rapid degradation of promyelocytic leukemia nuclear body by a proteasome-dependent mechanism and loss of promyelocytic leukemia nuclear body correlates with more robust viral replication. Phosphoribosylformylglycinamidine synthase activity is inferred from electronic annotation; Murine gammaherpesvirus-68 [Ling 2008]
- 5'-phosphoribosylformylglycinamide + ATP + L-glutamine + H2O -> phosphoribosylformylglycinamidine + L-glutamate + ADP + phosphate; Bacillus subtilis, Thermotoga maritima [Saxild 2000, Morar 2008]
- 5'-phosphoribosylformylglycinamide + L-glutamine + ATP <=> phosphoribosylformylglycinamidine + L-glutamate + ADP + phosphate; Methanothermobacter thermautotrophicus [Batra 2002]
- ATP + 5'-phosphoribosylformylglycinamide + L-Gln + H2O -> ADP + phosphate + 5'-phosphoribosylformylglycinamidine + L-Glu; Bacillus subtilis, Escherichia coli, Gallus gallus, Homo sapiens, Rattus norvegicus, Salmonella enterica subsp. enterica serovar Typhimurium, Mus musculus, Pigeon [Ebbole 1987, Caperelli 1992, Schendel 1986, Elliott 1984, Buchanan 1982, Buchanan 1978, Buchanan 1973, Chu 1972a, Chu 1972b, Schendel 1989]
- ATP + 5'-phosphoribosylformylglycinamide + NH4+ + H2O -> ADP + phosphate + 5'-phosphoribosylformylglycinamidine; Gallus gallus, Mus musculus, Escherichia coli [Buchanan 1978, Buchanan 1973, Chu 1972a, Chu 1972b, Schendel 1989]
- ATP + carbocyclic-5'-phosphoribosylformylglycinamide + L-Gln + H2O -> ADP + phosphate + carbocyclic-5'-phosphoribosylformylglycinamidine + L-Glu ((+/-)carbocyclic-5'-phosphoribosylformylglycinamide and (-)5'-phosphoribosylformylglycinamide at 10% of the activity relative to 5'-phosphoribosylformylglycinamide); Escherichia coli [Schendel 1989]
- ATP + N2-formyl-N1-(5-phospho-D-ribosyl)glycinamide + L-glutamine + H2O -> ADP + phosphate + 2-(formamido)-N1-(5-phospho-D-ribosyl)acetamidine + L-glutamate; Gallus gallus [Schendel 1986]
- ATP + N2-formyl-N1-(5-phospho-D-ribosyl)glycinamide + L-glutamine + H2O -> ADP + phosphate + 2-(formamido)-N1-(5-phospho-D-ribosyl)acetamidine + L-glutamate (ATP in form of MgATP2-); Gallus gallus [Buchanan 1978]
- ATP + N2-formyl-N1-(5-phospho-D-ribosyl)glycinamide + L-glutamine + H2O -> ADP + phosphate + 2-(formamido)-N1-(5-phospho-D-ribosyl)acetamidine + L-glutamate (fourth step of the purine biosynthetic pathway); Thermotoga maritima [Morar 2006]
- formylglycinamide ribonucleotide + ATP + L-glutamine + H2O -> formylglycinamidine ribonucleotide + ADP + phosphate + L-glutamate; Bacillus subtilis, Salmonella enterica subsp. enterica serovar Typhimurium [Hoskins 2004, Anand 2004a]
- formylglycinamide ribonucleotide + ATP + NH3 + H2O -> formylglycinamidine ribonucleotide + ADP + phosphate; Bacillus subtilis [Hoskins 2004]

Cofactors:
- ATP; Salmonella enterica subsp. enterica serovar Typhimurium [Tanwar 2013]

Metals and ions:
- Co2+ (can replace Mg2+ in activation); Gallus gallus [Buchanan 1973]
- K+; Mus musculus [Buchanan 1973]
- K+ (20 mM required for maximal activity); Bacillus subtilis [Hoskins 2004]
- K+ (enhances the rate of reaction by 20% up to a concentration of 0.1 M, gradual inhibition at higher concentrations); Gallus gallus [Buchanan 1973]
- K+ (maximal activity at 10 mM K+); Escherichia coli [Schendel 1989]
- K+ (required as activator, maximal activity at 10 mM KCl); Mus musculus [Chu 1972b]
- Mg2+ (absolutely dependent on, 20 mM required for maximal activity); Bacillus subtilis [Hoskins 2004]
- Mg2+ (maximal activation at 20 mM); Escherichia coli [Schendel 1989]
- Mg2+ (required); Gallus gallus [Buchanan 1982, Buchanan 1978, Buchanan 1973]
- Mn2+ (can replace Mg2+ in activation); Gallus gallus [Buchanan 1973]
- NH4+ (can replace K+ as activator); Mus musculus [Chu 1972b]

Inhibitors (-):
- 6-diazo-5-oxo-L-norleucine; Gallus gallus [Buchanan 1982, Buchanan 1973]
- 6-diazo-5-oxo-L-norleucine (competitive analogue of Gln binds irreversibly at the Gln active site); Gallus gallus [Buchanan 1978]
- ADP; Gallus gallus [Buchanan 1973]
- albizziin; Gallus gallus, Escherichia coli [Buchanan 1982, Schendel 1989]
- albizziin (competitive analogue of Gln binds irreversibly at the Gln active site); Gallus gallus [Buchanan 1978]
- albizziin (presence of beta-5'-phosphoribosylformylglycinamide, ATP, and Mg2+ inhibits inactivation); Gallus gallus [Buchanan 1973]
- beta-gamma-5'-Adenylyl methylene diphosphate; Gallus gallus [Buchanan 1973]
- Cyanate; Gallus gallus [Buchanan 1978, Buchanan 1973]
- Glu; Escherichia coli [Schendel 1989]
- Glu (noncompetitive with respect to Gln, competitive with respect to ATP, uncompetitive with respect to 5'-phosphoribosylformylglycinamide); Mus musculus [Chu 1972a]
- hydroxylamine; Gallus gallus [Buchanan 1978, Buchanan 1973]
- iodoacetamide; Gallus gallus [Buchanan 1982, Buchanan 1978]
- iodoacetamide (rate of inactivation is 20-30times greater in the presence than in the absence of beta-5'-phosphoribosylformylglycinamide, ATP, and Mg2+); Gallus gallus [Buchanan 1973]
- iodoacetate; Gallus gallus [Buchanan 1982, Buchanan 1978]
- iodoacetate (rate of inactivation is 20-30times greater in the presence than in the absence of beta-5'-phosphoribosylformylglycinamide, ATP, and Mg2+); Gallus gallus [Buchanan 1973]
- L-2-Amino-4-oxo-5-chloropentanoic acid; Gallus gallus [Buchanan 1973]
- Na+; Gallus gallus [Buchanan 1973]
- O-diazoacetyl-L-Ser; Gallus gallus [Buchanan 1982, Buchanan 1973]
- O-diazoacetyl-L-Ser (i.e. L-azaserine, competitive analogue of Gln binds irreversibly at the Gln active site); Gallus gallus [Buchanan 1978]

KM:
- Km-values for 5'-phosphoribosylformylglycinamide analogues in ATPase activity; Gallus gallus [Schendel 1986]
- 0.03 mM for L-Gln (5'-phosphoribosylformylglycinamidine); Escherichia coli [Schendel 1989]
- 0.03 mM for L-Gln (liver and hepatoma 3924A); Rattus norvegicus [Elliott 1984]
- 0.0468 mM for (-)carbocyclic-5'-phosphoribosylformylglycinamidine; Escherichia coli [Schendel 1989]
- 0.06 mM for 5'-phosphoribosylformylglycinamide (liver and hepatoma 3924A); Rattus norvegicus [Elliott 1984]
- 0.1 mM for 5'-phosphoribosylformylglycinamide; Gallus gallus [Buchanan 1978]
- 0.11 mM for Gln (5'-phosphoribosylformylglycinamide); Mus musculus [Chu 1972a]
- 0.18 mM for N2-formyl-N1-(5-phospho-D-ribosyl)glycinamide (ATPase activity); Gallus gallus [Schendel 1986]
- 0.181 mM for ATP (formylglycinamide ribonucleotide amidotransferase complex); Bacillus subtilis [Hoskins 2004]
- 0.2 mM for Gln; Gallus gallus [Buchanan 1978]
- 0.23 mM for beta-5'-phosphoribosylformylglycinamide (ATPase activity); Gallus gallus [Schendel 1986]
- 0.4 mM for ATP; Gallus gallus [Buchanan 1978]
- 0.507 mM for formylglycinamide ribonucleotide (formylglycinamide ribonucleotide amidotransferase complex); Bacillus subtilis [Hoskins 2004]
- 1 mM for NH4+; Escherichia coli [Schendel 1989]
- 1.3 mM for L-glutamine (formylglycinamide ribonucleotide amidotransferase complex); Bacillus subtilis [Hoskins 2004]
- 1.5 mM for ATP (ATP); Mus musculus [Chu 1972a]
- 1.5 mM for ATP (liver and hepatoma 3924A); Rattus norvegicus [Elliott 1984]
- 7.5 mM for NH4+; Mus musculus [Chu 1972a]
- 80-100 mM for NH4+; Gallus gallus [Buchanan 1978]

kcat:
- 0.05 s-1 for NH4+; Escherichia coli [Schendel 1989]

Specific activity:
- of formylglycinamide ribonucleotide amidotransferase complex individual components; Bacillus subtilis [Hoskins 2004]
- 0.037 µmol/min/mg (37°C); Thermotoga maritima [Morar 2008]
- 0.16 µmol/min/mg; Gallus gallus [Schendel 1986]
- 2.15 µmol/min/mg; Escherichia coli [Schendel 1989]

Function:
- physiological function (in fibroblasts infected with the human pathogen herpes simplex virus 1, FGAMS immunolabeling shifts from a diffuse cytoplasmic location to a mainly perinuclear localization by 12 hours post infection. In infected rat neurons, FGAMS localization shows no discernable changes. There are no changes in total FGAMS protein levels in either cell type); Rattus norvegicus, Homo sapiens [Mangold 2018]
- physiological function (peptide transmembrane transporter Ptr2 and phosphoribosylformylglycinamidine synthase Ade3 enhance TORC1 repression in response to amino acid starvation); Schizosaccharomyces pombe [Calvo 2021]

Localisation:
- chloroplast; Arabidopsis thaliana [Berthome 2008]
- cytoplasm; Rattus norvegicus, Homo sapiens [Mangold 2018]
- mitochondrion; Arabidopsis thaliana [Berthome 2008]
- vacuole (GFP-tagged Ade3 localizes to vacuoles when cells are starved of amino acids for 90 min); Schizosaccharomyces pombe [Calvo 2021]

Source tissue:
- increased activity in replicating cells and in tumors; Homo sapiens, Rattus norvegicus [Elliott 1984]
- brain; Rattus norvegicus [Elliott 1984]
- colon; Rattus norvegicus [Elliott 1984]
- colonic carcinoma cell; Homo sapiens [Elliott 1984]
- Ehrlich ascites carcinoma cell; Mus musculus [Buchanan 1973, Chu 1972a, Chu 1972b]
- gametophyte (enzyme activity is essential for male gametophytes); Arabidopsis thaliana [Berthome 2008]
- heart; Rattus norvegicus [Elliott 1984]
- hepatoma cell (16, 20, 44, 7787, 7777, 3924A, 5123tc); Rattus norvegicus [Elliott 1984]
- liver; Gallus gallus, Rattus norvegicus, Pigeon [Schendel 1986, Elliott 1984, Buchanan 1982, Buchanan 1978, Buchanan 1973]
- lung; Rattus norvegicus [Elliott 1984]
- neuron; Rattus norvegicus [Mangold 2018]
- renal cell carcinoma cell; Homo sapiens [Elliott 1984]
- renal cortex; Rattus norvegicus [Elliott 1984]
- SH-SY5Y cell; Homo sapiens [Mangold 2018]
- skeletal muscle; Rattus norvegicus [Elliott 1984]
- small intestine; Rattus norvegicus [Elliott 1984]
- spleen; Rattus norvegicus [Elliott 1984]
- testis; Rattus norvegicus [Elliott 1984]
- thymus; Rattus norvegicus [Elliott 1984]

Variants:
- ORF75c-null viruses are unable to produce infectious virus, the protein may provide essential viral functions in addition to inducing promyelocytic leukemia nuclear body degradation; Murine gammaherpesvirus-68 [Ling 2008]
- identification of two natural T-DNA insertions lethal to the male gametophyte. The reproductive phenotype of hetererozygous plants carrying the pur4-2 mutated allele is more severe than that carrying the pur4-1 mutated allele, and pur4-2/+ plants show slightly delayed early development. The pur4-2 allele produces an antisense transcript and the amount of PUR4 mRNA is reduced in these plants; Arabidopsis thaliana [Berthome 2008]
- F209W (both the secondary structure content and activity of the mutant enzyme is very similar to the wild type protein); Salmonella enterica subsp. enterica serovar Typhimurium [Tanwar 2013]
- H32A (no synthesis of formylglycinamidine ribonucleotide detected); Thermotoga maritima [Morar 2006]
- H32Q (no synthesis of formylglycinamidine ribonucleotide detected); Thermotoga maritima [Morar 2006]
- H72A (mutant enzyme displays 1/20 of the wild type activity with a strongly increased Km for formylglycinamidine ribonucleotide); Thermotoga maritima [Morar 2006]
- H72Q (mutant enzyme displayed 1/200 of the wild type activity); Thermotoga maritima [Morar 2006]
- L1181F (the mutation causes a 60% loss in activity); Salmonella enterica subsp. enterica serovar Typhimurium [Tanwar 2013]
- L1181W (the mutant has secondary structure content and enzyme at par with the wild type protein and exhibits almost no destabilization); Salmonella enterica subsp. enterica serovar Typhimurium [Tanwar 2013]
- L1181Y (the mutation results in failure to yield soluble protein); Salmonella enterica subsp. enterica serovar Typhimurium [Tanwar 2013]
- R1263A (the mutant is structurally identical to the the native protein); Salmonella enterica subsp. enterica serovar Typhimurium [Tanwar 2013]
- T683W (the mutation causes a 70% loss in activity); Salmonella enterica subsp. enterica serovar Typhimurium [Tanwar 2013]

Subunits:
- FGAR-AT is formed from three proteins: PurS, PurQ and smPurL. The stoichiometry of PurS/smPurL/PurQ is 2:1:1; Bacillus subtilis [Hoskins 2004]
- x * 141418, calculation from nucleotide sequence; Escherichia coli [Schendel 1989]
- x * 24755, glutamine amide transfer subunit, + x * 80300, aminator subunit; Bacillus subtilis [Ebbole 1987]
- monomer (1 * 133000, SDS-PAGE. When stored in absence of a reducing agent, e.g. DTT or 2-mercaptoethanol, the enzyme undergoes polymerization); Gallus gallus [Buchanan 1973]

Molecular weight:
- PurL exists in two forms: large PurL (lgPurL) is a single chain, multidomain enzyme of about 1300 amino acids, whereas small PurL (smPurL) contains about 800 amino acids but requires two additional gene products, PurS and PurQ, for activity; Bacillus subtilis [Anand 2004b]
- 133000 Da (1 * 133000, SDS-PAGE. When stored in absence of a reducing agent, e.g. DTT or 2-mercaptoethanol, the enzyme undergoes polymerization); Gallus gallus [Buchanan 1973]
- 133000-135000 Da; Salmonella enterica subsp. enterica serovar Typhimurium, Gallus gallus, Pigeon [Buchanan 1978, Buchanan 1973]
- 140000 Da (gel filtration); Salmonella enterica subsp. enterica serovar Typhimurium [Tanwar 2013]
- 141418 Da (x * 141418, calculation from nucleotide sequence); Escherichia coli [Schendel 1989]
- 24755 Da (x * 24755, glutamine amide transfer subunit, + x * 80300, aminator subunit); Bacillus subtilis [Ebbole 1987]
- 80300 Da (x * 24755, glutamine amide transfer subunit, + x * 80300, aminator subunit); Bacillus subtilis [Ebbole 1987]

pH optimum:
- 7 (activity with glutamine); Bacillus subtilis [Hoskins 2004]
- 7.2; Escherichia coli [Schendel 1989]
- 7.2 (activity with NH4+); Bacillus subtilis [Hoskins 2004]
- 7.4 (liver and hepatoma 3924A); Rattus norvegicus [Elliott 1984]
- 8; Gallus gallus [Buchanan 1973]

pH range:
- 6.2-8 (about 50% of maximal activity at pH 6.2 and 8.0); Escherichia coli [Schendel 1989]
- 6.5-7.5 (pH 6.5: about 40% of maximal activity, pH 7.5: about 35% of maximal activity, reaction with glutamine); Bacillus subtilis [Hoskins 2004]
- 6.8-7.5 (pH 6.8: about 50% of maximal activity, pH 7.5: about 65% of maximal activity, reaction with NH4+); Bacillus subtilis [Hoskins 2004]

pH stability:
- 6.5 (highest stability, rather unstable at pH 8); Gallus gallus [Buchanan 1973]

Thermal stability:
- 42-80 °C (the first unfolding transition at 42°C leads to a loss of 15-20% of the secondary structure content of the protein and 80% loss in activity. The second unfolding transition at 80°C represents unfolding of the bulk of the protein); Salmonella enterica subsp. enterica serovar Typhimurium [Tanwar 2013]
- 50 °C (5 min, up to 98% loss of activity. A combination of Gln, MgCl2, and KCl protects against thermal inactivation); Mus musculus [Chu 1972b]

Stability:
- a combination of Gln, MgCl2, and KCl protects against thermal inactivation; Mus musculus [Chu 1972b]
- K+ required for stabilization; Mus musculus [Buchanan 1973]
- loss of activity during freezing and thawing; Gallus gallus [Schendel 1986]

Storage:
- -30°C, 20 mM phosphate, pH 6.5, 1 mM Gln, 10% glycerol, stable for 2 months; Gallus gallus [Schendel 1986]

Crystal structure:
- algorithm RismPath which enables fast and accurate determination of solvent distribution inside a protein channel, predicts an auxiliary ADP-adjacent path as the preferred mode of ammonia transfer. The residues in the middle of the channel do not partake in catalytic coupling and serve only as channel walls facilitating ammonia transfer; Salmonella enterica subsp. enterica serovar Typhimurium [Tanwar 2015]
- crucial component MTH169, space group P4(3)22, unit cell parameters a : 53.8 A, c : 142.7 A; Methanothermobacter thermautotrophicus [Batra 2002]
- crystal structure of phosphoribosylformyl-glycinamidine synthase II, PurS subunit (TM1244) at 1.90 A resolution; Thermotoga maritima [Mathews 2006]
- crystals of the pure SeMet-enzyme are grown at room temperature using hanging-drop vapor diffusion method. StPurL crystallizes in the hexagonal space group P6(5) with unit cell dimensions of a = 145.3 and c = 140.9 A. The asymmetric unit contains one monomer, corresponding to calculated solvent content of 57%. Domain organization revealed by X-ray crystallography; Salmonella enterica subsp. enterica serovar Typhimurium [Anand 2004a]
- determination of structure of PurS in two different crystal forms P2(1) and C2 at 2.5 and 2.0 A resolution, respectively. PurS forms a tight dimer with a central six-stranded beta-sheet flanked by four helices. In both the P2(1) and the C2 crystal forms, the quaternary structure of PurS is a tetramer. Native PurS is crystallized from 2.0 M ammonium sulfate, 6% PEG 400, 100 mM HEPES, pH 7.3. The crystals are grown at room temperature using the hanging-drop vapor diffusion technique. Drops containing a 2:1 mixture of protein and reservoir solution are optimal for crystal growth. Crystals grow over a period of 4-7 days. Under these conditions, PurS crystallizes in the monoclinic space group P2(1) with unit cell dimensions a = 42.91 A, b = 87.96 A, c = 52.68 A, and beta = 94.97°. The SeMet-PurS crystals grow in 20% PEG 4K, 5% glycerol, 15% 2-propanol, 100 mM sodium citrate, pH 5.6. Optimal drop size is 0.004 mL using a 1:1 mixture of protein and reservoir. Under these conditions, the protein crystallizes in the space group C2 with unit cell dimensions a = 89.13 A, b = 42.21 A, c = 47.03 A, and beta = 118.22°; Bacillus subtilis [Anand 2004b]
- hanging drop method, enzyme in complex with formylglycinamide ribonucleotide, mutant enzyme H72A in complex with beta,gamma-methylene adenosine 5'-triphosphate, mutant enzyme H72A in complex with ADP, enzyme in complex with formylglycinamide ribonucleotide and beta,gamma-methylene adenosine 5'-triphosphate, enzyme in complex with ATP; Thermotoga maritima [Morar 2006]
- in complex with gene products PurQ and PurS, to 3.5 A resolution. The complex has a stoichiometry of 2:1:1 for components PurS:PurQ:PurL, respectively. The flexibility of the PurS dimer is involved in the activation of the complex and the formation of an ammonia channel; Thermotoga maritima [Morar 2008]
- mutants R1263A and F209W, vapor diffusion method; Salmonella enterica subsp. enterica serovar Typhimurium [Tanwar 2013]
- nanodroplet vapor diffusion method, crystal structure of phosphoribosylformylglycinamidine synthase II (smPurL) from Thermotoga maritima at 2.15 A resolution; Thermotoga maritima [Ambing 2006]
- to 1.55 A resolution. Molecular dynamics simulation and comparison with PurS from Thermus thermophilus and Methanocaldococcus jannaschii; Sulfurisphaera tokodaii [Watanabe 2016]
- to 1.64 A resolution. Molecular dynamics simulation and comparison with PurS from Sulfolobus tokodaii and Methanocaldococcus jannaschii; Thermus thermophilus [Watanabe 2016]
- to 2.3 A resolution. Molecular dynamics simulation and comparison with PurS from Thermus thermophilus and Methanocaldococcus jannaschii; Methanocaldococcus jannaschii [Watanabe 2016]

Cloning:
- expressed in Escherichia coli BL21DE3-834 (gold) cells; Salmonella enterica subsp. enterica serovar Typhimurium [Tanwar 2013]
- expression in Escherichia coli; Thermotoga maritima [Morar 2008]
- expression in Escherichia coli B834(DE3); Salmonella enterica subsp. enterica serovar Typhimurium, Bacillus subtilis [Anand 2004a, Anand 2004b]
- MTH169 gene amplified by PCR using Mth genomic DNA as template, cloned into pET15b vector and expressed in Escherichia coli BL21 (DE3); Methanothermobacter thermautotrophicus [Batra 2002]
- P-ADE5 gene cloned from a genomic library of Pichia methanolica by the ade6 mutation complementation in the recipient Saccharomyces cerevisiae strain; Ogataea methanolica [Dutova 2000]
- purL gene encoded aminator subunit, purQ gene encoded glutamine amide transfer subunit; Bacillus subtilis [Ebbole 1987]
- PurS, smPurL, and PurQ are separately expressed in Escherichia coli; Bacillus subtilis [Hoskins 2004]
- yexA gene cloned and expressed in Escherichia coli; Bacillus subtilis [Saxild 2000]

References:
[Ebbole 1987] Ebbole, D.J.; Zalkin, H. Cloning and characterization of a 12-gene cluster from Bacillus subtilis encoding nine enzymes for de novo purine nucleotide synthesis (1987), J. Biol. Chem., 262, 8274-8287.
[Caperelli 1992] Caperelli, C.A.; Liu, D. Carbocyclic substrates for de novo purine biosynthesis. Enantiospecific synthesis and enantiospecificity of enzymatic utilization (1992), J. Biol. Chem., 267, 9783-9787.
[Schendel 1986] Schendel, F.J.; Stubbe, J. Substrate specificity of formylglycinamide synthetase (1986), Biochemistry, 25, 2256-2264.
[Elliott 1984] Elliott, W.L.; Weber, G. Proliferation-linked increase in phosphoribosylformylglycinamidine synthetase activity (1984), Cancer Res., 44, 2430-2434.
[Buchanan 1982] Buchanan, J.M. Covalent reaction of substrates and antimetabolites with formylglycinamide ribonucleotide amidotransferase (1982), Methods Enzymol., 87, 76-84.
[Buchanan 1978] Buchanan, J.M.; Ohnoki, S.; Hong, B.S. 2-Formamido-N-ribosylacetamide 5'-phosphate:L-glutamine amido-ligase (adenosine diphosphate) (1978), Methods Enzymol., 51, 193-201.
[Buchanan 1973] Buchanan, J.M. The Amidotransferases (1973), Adv. Enzymol. Relat. Areas Mol. Biol., 39, 91-183.
[Chu 1972a] Chu, S.Y.; Henderson, J.F. Kinetic studies of phosphoribosyl-formylglycinamidine synthetase (1972), Can. J. Biochem., 50, 490-500.
[Chu 1972b] Chu, S.Y.; Henderson, J.F. Purification and properties of phosphoribosyl-formylglycinamidine synthetase of Ehrlich ascites tumor cells (1972), Can. J. Biochem., 50, 484-489.
[Schendel 1989] Schendel, F.J.; Mueller, E.; Stubbe, J. Formylglycinamide ribonucleotide synthetase from Escherichia coli: cloning, sequencing, overproduction, isolation, and characterization (1989), Biochemistry, 28, 2459-2471.
[Saxild 2000] Saxild, H.H.; Nygaard, P. The yexA gene product is required for phosphoribosylformylglycinamidine synthetase activity in Bacillus subtilis (2000), Microbiology, 146, 807-814.
[Batra 2002] Batra, R.; Christendat, D.; Edwards, A.; Arrowsmith, C.; Tong, L. Crystal structure of MTH169, a crucial component of phosphoribosylformylglycinamidine synthetase (2002), Proteins Struct. Funct. Genet., 49, 285-288.
[Dutova 2000] Dutova, T.A.; Tarutina, M.G.; Milgrom, E.M.; Serkova, N.N.; Tolstorukov, I.I. Genetic control of purine biosynthesis in yeast Pichia methanolica. The ADE5 (PUR4) gene controlling 5'-phosphoribosylformyl glycinamidine synthetase (2000), Russ. J. Genet., 36, 1375-1384.
[Hoskins 2004] Hoskins, A.A.; Anand, R.; Ealick, S.E.; Stubbe, J. The formylglycinamide ribonucleotide amidotransferase complex from Bacillus subtilis: metabolite-mediated complex formation (2004), Biochemistry, 43, 10314-10327.
[Anand 2004a] Anand, R.; Hoskins, A.A.; Stubbe, J.; Ealick, S.E. Domain organization of Salmonella typhimurium formylglycinamide ribonucleotide amidotransferase revealed by X-ray crystallography (2004), Biochemistry, 43, 10328-10342.
[Anand 2004b] Anand, R.; Hoskins, A.A.; Bennett, E.M.; Sintchak, M.D.; Stubbe, J.; Ealick, S.E. A model for the Bacillus subtilis formylglycinamide ribonucleotide amidotransferase multiprotein complex (2004), Biochemistry, 43, 10343-10352.
[Morar 2006] Morar, M.; Anand, R.; Hoskins, A.A.; Stubbe, J.; Ealick, S.E. Complexed structures of formylglycinamide ribonucleotide amidotransferase from Thermotoga maritima describe a novel ATP binding protein superfamily (2006), Biochemistry, 45, 14880-14895.
[Ambing 2006] Ambing, E.; Canaves, J.M.; Chiu, H.; Deacon, A.M.; DiDonato, M.; Elsliger, M.; Godzik, A.; Grittini, C.; Grzechnik, S.K.; Hale, J.; Hampton, E.; Han, G.W.; Haugen, J.; Jaroszewski, L.; Klock, H.E.; Koesema, E.; Kreusch, A.; Kuhn, P.; Lesley, S.A.; Levin, I.; Miller, M.D.; Moy, K.; Nigoghossian, E.; Paulsen, J.; Quijano, K.; Reyes, R.; Spraggon, G.; Stevens, R.C.; van den Bedem, H.; Velasquez, J.; White, A.; Wolf, G.; Xu, Q.; Hodgson, K.O.; Wooley, J.; Wilson, I. A. Crystal structure of phosphoribosylformylglycinamidine synthase II (smPurL) from Thermotoga maritima at 2.15 A resolution (2006), Proteins Struct. Funct. Bioinform., 63, 1106-1111.
[Mathews 2006] Mathews, I.I.; Krishna, S.S.; Schwarzenbacher, R.; McMullan, D.; Jaroszewski, L.; Miller, M.D.; Abdubek, P.; Agarwalla, S.; Ambing, E.; Axelrod, H.L.; Canaves, J.M.; Carlton, D.; Chiu, H.; Clayton, T.; DiDonato, M.; Duan, L.; Elsliger, M.; Grzechnik, S.K. Crystal structure of phosphoribosylformyl-glycinamidine synthase II, PurS subunit (TM1244) from Thermotoga maritima at 1.90 A resolution (2006), Proteins Struct. Funct. Bioinform., 65, 249-254.
[Morar 2008] Morar, M.; Hoskins, A.A.; Stubbe, J.; Ealick, S.E. Formylglycinamide ribonucleotide amidotransferase from Thermotoga maritima: structural insights into complex formation (2008), Biochemistry, 47, 7816-7830.
[Ling 2008] Ling, P.D.; Tan, J.; Sewatanon, J.; Peng, R. Murine gammaherpesvirus 68 open reading frame 75c tegument protein induces the degradation of PML and is essential for production of infectious virus (2008), J. Virol., 82, 8000-8012.
[Berthome 2008] Berthome, R.; Thomasset, M.; Maene, M.; Bourgeois, N.; Froger, N.; Budar, F. pur4 Mutations are lethal to the male, but not the female, gametophyte and affect sporophyte development in Arabidopsis (2008), Plant Physiol., 147, 650-660.
[Tanwar 2013] Tanwar, A.S.; Goyal, V.D.; Choudhary, D.; Panjikar, S.; Anand, R. Importance of hydrophobic cavities in allosteric regulation of formylglycinamide synthetase: insight from xenon trapping and statistical coupling analysis (2013), PLoS ONE, 8, e77781.
[Tanwar 2015] Tanwar, A.S.; Sindhikara, D.J.; Hirata, F.; Anand, R. Determination of the formylglycinamide ribonucleotide amidotransferase ammonia pathway by combining 3D-RISM theory with experiment (2015), ACS Chem. Biol., 10, 698-704 .
[Watanabe 2016] Watanabe, Y.; Yanai, H.; Kanagawa, M.; Suzuki, S.; Tamura, S.; Okada, K.; Baba, S.; Kumasaka, T.; Agari, Y.; Chen, L.; Fu, Z.; Chrzas, J.; Wang, B.; Nakagawa, N.; Ebihara, A.; Masui, R.; Kuramitsu, S.; Yokoyama, S.; Sampei, G.; Kawai, G. Crystal structures of a subunit of the formyl-glycinamide ribonucleotide amidotransferase, PurS, from Thermus thermophilus, Sulfolobus tokodaii and Methanocaldococcus jannaschii (2016), Acta Crystallogr. Sect. F, 72, 627-635 .
[Mangold 2018] Mangold, C.A.; Yao, P.J.; Du, M.; Freeman, W.M.; Benkovic, S.J.; Szpara, M.L. Expression of the purine biosynthetic enzyme phosphoribosyl formylglycinamidine synthase (FGAMS) in neurons (2018), J. Neurochem., 144, 723-735 .
[Calvo 2021] Calvo, I.A.; Sharma, S.; Paulo, J.A.; Gulka, A.O.D.; Boeszoermenyi, A.; Zhang, J.; Lombana, J.M.; Palmieri, C.M.; Laviolette, L.A.; Arthanari, H.; Iliopoulos, O.; Gygi, S.P.; Motamedi, M. The fission yeast FLCN/FNIP complex augments TORC1 repression or activation in response to amino acid (AA) availability (2021), iScience, 24, 103338.